MNXR175956: L-arginine dehydrogenase

Reaction: 5-guanidino-2-oxopentanoate + NAD(P)H + NH4(+) = NAD(P) + L-arginine
Not balanced or not checked.
Compounds:
- 5-guanidino-2-oxopentanoate (MNXM1037; chebi:58489), C6H11N3O3, charge 0, SMILES NC(=[NH2+])NCCCC(=O)C(=O)[O-]
- NAD(P)H (MNXM162231; metacycM:NADH-P-OR-NOP), C21H26N7O14P2*, charge -2, SMILES [*]O[C@@H]1[C@H](O)[C@@H](COP(=O)([O-])OP(=O)([O-])OC[C@H]2O[C@@H](N3C=CCC(C(N)=O)=C3)[C@H](O)[C@@H]2O)O[C@H]1N1C=NC2=C1N=CN=C2N
- NH4(+) (MNXM729302; chebi:28938), H4N, charge 1, SMILES [H][N+]([H])([H])[H]
- NAD(P) (MNXM137; metacycM:NAD-P-OR-NOP), C21H25N7O14P2*, charge -1, SMILES [*]O[C@@H]1[C@H](O)[C@@H](COP(=O)([O-])OP(=O)([O-])OC[C@H]2O[C@@H]([N+]3=CC=CC(C(N)=O)=C3)[C@H](O)[C@@H]2O)O[C@H]1N1C=NC2=C(N)N=CN=C21
- L-arginine (MNXM739527; chebi:32682), C6H15N4O2, charge 1, SMILES NC(=[NH2+])NCCC[C@H]([NH3+])C(=O)[O-]
EC numbers: 1.4.1.-

The same reaction in each source database:
- ModelSEED rxn21476 (L-arginine dehydrogenase; RXN-11194.c): NH3 + 2-Oxo-5-guanidinopentanoate + NADH-P-OR-NOP = L-Arginine + NAD-P-OR-NOP
